linalool oxide
Stomoxys calcitrans, Comparative Toxicogenomics Database, MeSH C000593345

Effects on cell and tissue processes:
- linalool oxide results in increased chemosensory behavior (PMID 23564737)
- linalool oxide results in decreased flight behavior (PMID 23564737)
- linalool oxide results in increased positive regulation of chemorepellent activity (PMID 23564737)
- linalool oxide results in decreased positive regulation of host-seeking behavior (PMID 23564737)
- linalool oxide results in increased response to odorant, in Arthropod Antennae (PMID 23564737)
